Organism: Saccharomyces cerevisiae S288C
General function: TOR signaling
Specific function: Involved in negative regulation of the TOR signaling pathway in response to type of available nitrogen source. Inhibitor of PP2A phosphatase SIT4, which results in inhibition of nuclear export of MSN2, due to lack of dephosphorylation by SIT4. Also required for rapamycin induced activation of expression of many nitrogen discrimination pathway (NDP) genes. In complex with PPH21, required for organization of the actin cytoskeletom during the cell cycle via a Rho GTPase-dependent mechanism.

Pathways:
TOR signalling pathway: Rapamycin based repression (PW002514)

Gene Ontology:
Function: protein phosphatase 2A binding; protein phosphatase type 2A regulator activity; positive regulation of transcription from RNA polymerase I promoter; regulation of dephosphorylation; cytosol; negative regulation of signal transduction; TOR signaling; extrinsic component of membrane

Protein: Type 2A phosphatase-associated protein 42 (TAP42, YMR028W, UniProt Q04372)